Iron-sulfur cluster biosynthesis in Escherichia fergusonii (strain ATCC 35469 / DSM 13698 / CCUG 18766 / IAM 14443 / JCM 21226 / LMG 7866 / NBRC 102419 / NCTC 12128 / CDC 0568-73)

Class: Cofactor biosynthesis

Member: Cysteine desulfurase IscS, gene iscS (EFER_0642), UniProt B7LKA9, EC 2.8.1.7
  (sulfur carrier)-H + L-cysteine = (sulfur carrier)-SH + L-alanine [RHEA:43892]
  Cofactors: pyridoxal 5'-phosphate
  Location: Cytoplasm
  Function: Master enzyme that delivers sulfur to a number of partners involved in Fe-S cluster assembly, tRNA modification or cofactor biosynthesis. Catalyzes the removal of elemental sulfur and selenium atoms from cysteine and selenocysteine to produce alanine. Functions as a sulfur delivery protein for Fe-S cluster synthesis onto IscU, an Fe-S scaffold assembly protein, as well as other S acceptor proteins. Also functions as a selenium delivery protein in the pathway for the biosynthesis of selenophosphate.
  Evidence for the pathway: by sequence model
Member: Cysteine desulfuration protein SufE, gene sufE (EFER_1373), UniProt B7LQ97
  Location: Cytoplasm
  Function: Participates in cysteine desulfuration mediated by SufS. Cysteine desulfuration mobilizes sulfur from L-cysteine to yield L-alanine and constitutes an essential step in sulfur metabolism for biosynthesis of a variety of sulfur-containing biomolecules. Functions as a sulfur acceptor for SufS, by mediating the direct transfer of the sulfur atom from the S-sulfanylcysteine of SufS, an intermediate product of cysteine desulfuration process.
  Evidence for the pathway: by sequence model
Member: Cysteine desulfurase, gene sufS (EFER_1372), UniProt B7LQ96, EC 2.8.1.7, 4.4.1.16
  (sulfur carrier)-H + L-cysteine = (sulfur carrier)-SH + L-alanine [RHEA:43892]
  L-selenocysteine + AH2 = hydrogenselenide + L-alanine + A + H(+) [RHEA:11632]
  Cofactors: pyridoxal 5'-phosphate
  Location: Cytoplasm
  Evidence for the pathway: by sequence model
